Caption: Proposed generalized metabolic constellations in Emiliania huxleyi under N-replete and N-limited conditions: Under N-replete conditions (top), photosynthetic light reactions produce ATP and NADPH, which are consumed in the photosynthetic Calvin cycle. After export from the plastid, the produced carbohydrates are submitted to glycolysis to produce pyruvate (Pyr), which is transported to mitochondria and burned in the tricarboxylic acid (TCA-) cycle. The NADH created in cytoplasm and mitochondrion is fed into the quinone-pool (Q) of the mitochondrial respiratory chain. Lipogenesis that relies on the shuttling of citrate and malate as well as NADPH production by the pentose-phosphate pathway (PPP) works normally. Plastidary N-assimilation via the GS-GOGAT cycle provides amino acids for protein synthesis. Under N-limited conditions (bottom), photosynthesis, i.e., carbon and energy input is minimized, so that the flux through glycolysis and the TCA cycle is reduced. Cells strongly induce the citrate-shuttle that exports acetyl-CoA into the cytoplasm and increase the relative intensity of lipid turnover (synthesis and oxidation), which provides required sinks for excess reduction equivalents. To facilitate electron input into Q under these adverse flux conditions, cells make use of a malate:quinone oxidoreductase (MQO). Mitochondrial amino acid oxidation is increased, while enzymes of the ornithine-urea-cycle (OUC) and connected reactions are throttled, putatively leading to accumulation of OUC intermediates as well as polyamines and proline. The oxidation of proline to pyrroline-5-carboxylate (P5C) by proline oxidase (ProO) also appears to be a major entryway for reductants into Q when N is scarce, and a gateway to feed stored N into the metabolism. Especially the diploid stage induces machinery to scavenge external (in)organic nitrogenous compounds (blue shade).
Paper: Emiliania huxleyi endures N-limitation with an efficient metabolic budgeting and effective ATP synthesis. Sebastian D Rokitta, et al. BMC Genomics. 2014;15(1):1051. PMC4301891, F4
Pathway figure: Proposed generalized metabolic constellations in Emiliania huxleyi under N-replete and N-limited conditions: Under N-replete conditions (top), photosynthetic light reactions produce ATP and NADPH, which are consumed in the photosynthetic Calvin cycle
